Organism: Homo sapiens
Source: UniProt tissue, tissue

Members (3):
1. DAO, EURL, SRR

Category: Dorsolateral prefrontal cortex